12,13,17-trihydroxyoctadeca-9-enoate (cpd23728) in ModelSEED biochemistry

formula C18H33O5, charge -1, mass 330.0; SMILES CC(O)CCCC(O)C(O)C/C=C\CCCCCCCC(=O)[O-]; InChIKey IYIVYYHFHGVWRB-VURMDHGXSA-M

Synonyms: (9Z)-12,13,17-trihydroxyoctadeca-9-enoate; (9Z)-12,13,17-trihydroxyoctadeca-9-enoic acid; 12,13,17-trihydroxyoctadeca-9-enoic acid

MetaCyc CPD-13087

Formed in:
- 2 NADPH + O2 + 12,13-DHOA => H2O + 2 NADP + 12,13,17-trihydroxyoctadeca-9-enoate (rxn22451)
- NADPH + O2 + H+ + 12,13-DHOA => H2O + NADP + 12,13,17-trihydroxyoctadeca-9-enoate (rxn41108)